O-succinyl-L-homoserine succinate-lyase (deaminating; 2-oxobutanoate-forming)
KEGG reaction R00999

Equation
O-Succinyl-L-homoserine + H2O <=> 2-Oxobutanoate + Succinate + Ammonia

Compounds
* H2O (C00001, H2O)
* Ammonia (C00014, NH3)
* Succinate (C00042, C4H6O4)
* 2-Oxobutanoate (C00109, C4H6O3)
* O-Succinyl-L-homoserine (C01118, C8H13NO6)

Substrate-product pairs
* Succinate / O-Succinyl-L-homoserine (RC00020)
* 2-Oxobutanoate / O-Succinyl-L-homoserine (RC00420)

Pathways
* Cysteine and methionine metabolism (map00270)
* Metabolic pathways (map01100)

Enzymes
* 4.2.99.10 Transferred to (EC 2.5.1.48)

Orthologs
* cystathionine gamma-synthase (metB, K01739): budding yeast STR2, HSU1, YML082W; Arabidopsis AT1G33320, MTO1; E. coli metB
